SynGO synapse annotation of Jak2
GO-CAM causal activity model. Organism: Rattus norvegicus.
Rationale: Authors generate two independent shRNAs against the rat sequence of JAK2 in order to investigate the role of the protein in NMDA-LTD. Transfected hippocampal organotypic slices were used to test this. While basal synaptic transmission was unaffected in transfected slices, NMDA-LTD was absent in those neurons expressing the shRNAs against JAK2 while neurons expressing the control shRNA did express LTD as expected.. Experimental description: Experiments were performed in rat hippocampal slices and the shRNAs used agains JAK2 were generated against the rat sequence. Literal "the sequences of the 29-mer shRNAs against rat JAK2 were GCCATCAGCAAACTAAAGAAGGCAGGAAA for the shRNA-1 and CAGCCTGTTTACTCCAGATTATGAACTGC for the shRNA-2."
Gene products: Jak2

Annotated activities:
1. activity of Jak2 [PMID 22284190]
   part of: modulation of chemical synaptic transmission (occurs in glutamatergic synapse (part of hippocampal formation)) [PMID 22284190]